In silico identification of novel biomarkers for key players in transition from normal colon tissue to adenomatous polyps
In silico identification of novel biomarkers for key players in transition from normal colon tissue to adenomatous polyps. Zerrin Isik, et al. PLoS One. 2022;17(4):e0267973. PMC9053805, F5

The gene-term graph in which the up / down regulated genes of the terms that are significant terms (A. KEGG pathway, B. Cancer Hallmark term, and C. GO-BP) for the 1st module of the Spectral algorithm.

Possible Homo sapiens genes, matched automatically to the figure's text: CD37, MS4A1, PTPRC, GPNMB, CD14, HLA-DQB1, HLA-DPA1, CSF2RB, IL10RA, TNF, STAT3, SLAMF7, CD69, SET, KRAS
